Organism: Escherichia coli K-12 MG1655
General function: transcription, DNA-templated
Specific function: Binds to and stimulates the transcription of the CCAAT-containing, cold-shock-inducible promoters of the H-NS and GyrA proteins. Binds also to the inverted repeat 5'-ATTGG-3'.

Gene Ontology
Function: cytoplasm; DNA binding; negative regulation of DNA-templated transcription, termination; response to cold; RNA binding; RNA binding transcription antitermination factor activity; single-stranded DNA binding; single-stranded RNA binding; transcription antitermination; transcription, DNA-templated

Protein: Cold shock protein CspA (cspA, b3556, UniProt P0A9X9)